Relations of Homo sapiens PAN2 in Comparative Toxicogenomics Database, through Pathway Commons
Gene-to-gene relations here were derived automatically, often by joining two papers through a shared chemical. They need not mean that one gene acts on the other.

PAN2 has its expression controlled by NOG [PMID 27188386]; PPARA [PMID 19710929].
PAN2 is affected by 17beta-estradiol [PMID 31614463]; Arsenic Trioxide [PMID 27829220]; CGP 52608 [PMID 28238834]; FR900359 [PMID 37730182]; N(alpha)-methyl-L-tryptophan [PMID 31054353]; Resveratrol [PMID 23557933]; Zinc deficiency [PMID 18593933]; acrolein [PMID 32699268, 32845096]; aflatoxin B1 [PMID 20106945, 27153756]; alpha-pinene [PMID 32699268]; aristolochic acid A [PMID 33212167]; benzo[a]pyrene [PMID 26238291, 27901495]; bis(2-ethylhexyl) phthalate [PMID 31163220]; butanal [PMID 26079696]; caffeine [PMID 35688186]; carbamazepine [PMID 25979313]; cobalt dichloride [PMID 19376846]; copper(II) sulfate [PMID 19549813]; coumestrol [PMID 19167446]; cyclosporin A [PMID 27989131]; dorsomorphin [PMID 27188386]; doxorubicin [PMID 29803840]; formaldehyde [PMID 23649840]; fulvestrant [PMID 31601247]; hydrogen peroxide [PMID 21179406].
PAN2 is affected by methyl methanesulfonate [PMID 23649840]; methylmercury chloride [PMID 28001369]; ozone [PMID 32699268, 32845096]; paracetamol [PMID 21420995]; phenylmercury acetate [PMID 26272509, 27188386]; pirinixic acid [PMID 19710929]; quercetin [PMID 21632981, 35688186]; temozolomide [PMID 31758290]; tert-butyl hydroperoxide [PMID 15336504]; thapsigargin [PMID 22378314]; tunicamycin [PMID 29453283]; valproic acid [PMID 23179753, 25979313, 26272509, 27188386, 29154799]; volatile organic compound [PMID 32699268].
PAN2 is in a complex with RORA.